Regulon: MalR regulon
Species: Shewanella sp MR-7
Database: RegPrecise 3
Biological process: Maltodextrin utilization
Effector: Maltose
Regulator family: LacI
Regulator locus tag: Shewmr7_1847
Regulog: MalR - Shewanellaceae
Regulator type: Transcription factor
Regulation mode: repressor
Size: 8 genes in 4 operons
Method: comparative genomics reconstruction; positions are relative to the first gene's start codon

Regulated operons:
- omp(Mal)-susA-amy2. Sites: CCTGCATACGTATGCAAA at -353 (score 6.2); ATTGAATACGTATGCACA at -204 (score 6.1). Genes: omp(Mal) (Shewmr7_2210): Predicted maltose-specific TonB-dependent receptor; susA (Shewmr7_2211): Neopullulanase (EC 3.2.1.135); amy2 (Shewmr7_2212): Alpha-amylase (EC 3.2.1.1).
- malZ-glcP. Sites: TGTGCATACGTATTCAAT at -312 (score 6.1); TTTGCATACGTATGCAGG at -163 (score 6.2). Genes: malZ (Shewmr7_2209): Maltodextrin glucosidase (EC 3.2.1.20); glcP (Shewmr7_2208): Predicted glucose transporter in maltodextrin utilization gene cluster.
- susB. Site: GGTGAATACGTATGCAAA at -90 (score 6). Genes: susB (Shewmr7_2102): Alpha-glucosidase (EC 3.2.1.20).
- malT-cga. Site: GATGAATACGTATGTAAG at -378 (score 5.6). Genes: malT (Shewmr7_2108): Predicted maltose transporter MalT; cga (Shewmr7_2109): Glucoamylase (EC 3.2.1.3).
